Candidate Homo sapiens genes, from OCR of the figure and alias matching: MIR429, MIR10A, MIR488, MIR30A, MIR204, MIR200A, MIR96, MIR182
Candidate Mus musculus genes, from OCR of the figure and alias matching: Mir429, Mir10a, Mir488, Mir30a, Mir204, Mir200a, Mir96, Mir182

Caption: Overrepresented miRNA regulatory pathways in PKD. Gene Ontology and Gene Set Enrichment Analysis were used to identify significant enrichment for pathway annotations among differentially expressed target genes of predicted miRNAs in PKD. The figure shows each miRNA targets more than one pathway and each pathway is targeted by more than one miRNA. Only miRNAs validated by qPCR are shown.
Paper: Systems biology approach to identify transcriptome reprogramming and candidate microRNA targets during the progression of polycystic kidney disease. Priyanka Pandey, et al. BMC Syst Biol. 2011;5:56-56. PMC3111376, F9
Pathway figure: Overrepresented miRNA regulatory pathways in PKD
